Reaction: Extracellular lipopolysaccharide group O:53 with a long O antigen polysaccharide (MNXM1092160) [side 1] = Extracellular lipopolysaccharide group O:53 with a long O antigen polysaccharide (MNXM1092160) [side 2]
Mass and charge balanced. Transport between compartments.

The same reaction in each source database:
- BiGG: Extracellular lipopolysaccharide group O:53 with a long O antigen polysaccharide [model boundary] = Extracellular lipopolysaccharide group O:53 with a long O antigen polysaccharide [extracellular]
- BiGG: Extracellular lipopolysaccharide group O:53 with a long O antigen polysaccharide [extracellular] = Extracellular lipopolysaccharide group O:53 with a long O antigen polysaccharide [periplasm]

Names: Lipopolysaccharide with a short O-antigen consisting of 15 repeat units group O:53 export; Lipopolysaccharide with a short O-antigen consisting of 15 repeat units group O:53 lpt translocase via ATP binding cassette

Source identifiers: BiGG EX_LPS53_ST_e, BiGG LPS53TST
MetaNetX MNXR156546
